Causal activity model. Organism: Saccharomyces cerevisiae S288C.

1. activity of ATG15 [PMID 37626866]
   occurs in: endoplasmic reticulum [PMID 37626866]

2. activity of ATG15 [PMID 37626866]
   occurs in: vacuolar membrane [PMID 37626866]

Gene products: ATG15

Model: ATG15 localizes to the ER and vacuolar membrane